Text mining of the figure suggests these Homo sapiens genes: FGF2, KIT, FGFR3, SMO, AMPD3, LIX1, PTCH1, PTCH2, LMTK3

Caption: Regulations in KIT protein and signaling pathway. LMTK3 directly promotes KIT protein translation, but also inhibit the expression of PKC (PKC-θ) and KIT phosphorylation. LIX1 controls MAPK pathway. Hedgehog pathway has two activate models: with ligands, HHs binding to the receptors, Patched-1/2, initiate the Hh pathway and inhibit SMO; without ligands, SMO starts to activate different GLIs, GLI1/2 up-regulate the KIT mRNA level, while GLI3 down-regulates KIT mRNA levels via the proteasome pathway. There are three classic intracellular signaling pathways for KIT activation, respectively Ras-Erk pathway, PI3K-AKT pathway and JAK-STAT pathway. Ras-Erk pathway and PI3K-AKT pathway have crosstalk with Hh pathway. FGF2 binds to and activates its receptors FGFR (FGFR3), mediating the reactivation of mutant KIT and JAK-STAT pathway. AMPD3 also promotes the JAK-STAT pathway. FGFR3 and AMPD3 both form a positive protein–protein feedback loop with mutant KIT. MiRNA-218 can inhibit JAK-STAT pathway and P55PIK can promote PI3K-AKT pathway. ACK1 activates the MAPK pathway and the PI3K pathway, whereas lix1 may only regulates the MAPK pathway
Paper: KIT mutations and expression: current knowledge and new insights for overcoming IM resistance in GIST. Shishan Zhou, et al. Cell Commun Signal. 2024;22(NA). PMC10898159, F2
Pathway figure: Regulations in KIT protein and signaling pathway
